Riboflavin Metabolism in Mycobacterium tuberculosis H37Rv
Subsystem of OptFlux repository model iNJ661m, a genome-scale metabolic model of Mycobacterium tuberculosis H37Rv. It holds 10 reactions and 9 genes.

1. diaminohydroxyphosphoribosylaminopryrimidine deaminase 25drapp, EC 3.5.4.26
   2-5-Diamino-6-ribosylamino-4-3H-pyrimidinone-5-phosphate + H2O + H → 5-Amino-6-5-phosphoribosylamino-uracil + Ammonium  (cytoplasm)
   Genes: ribG [Rv1409]

2. 5 amino 6 5 phosphoribosylamino uracil reductase, EC 1.1.1.193
   5-Amino-6-5-phosphoribosylamino-uracil + H + Nicotinamide-adenine-dinucleotide-phosphate-reduced → 5-Amino-6-5-phosphoribitylamino-uracil + Nicotinamide-adenine-dinucleotide-phosphate  (cytoplasm)
   Genes: ribD [Rv2671]

3. GTP cyclohydrolase II
   GTP + 3 H2O → 2-5-Diamino-6-hydroxy-4-5-phosphoribosylamino-pyrimidine + Formate + 2 H + Diphosphate  (cytoplasm)
   Genes: ribA2 [Rv1415] or ribA1 [Rv1940]

4. diaminohydroxyphosphoribosylaminopyrimidine deaminase
   2-5-Diamino-6-hydroxy-4-5-phosphoribosylamino-pyrimidine + H2O + H → 5-Amino-6-5-phosphoribosylamino-uracil + Ammonium  (cytoplasm)
   Genes: ribG [Rv1409]

5. Nicotinate nucleotide dimethylbenzimidazole phosphoribosyltransferase, EC 2.4.2.21
   5-6-Dimethylbenzimidazole + Nicotinate-D-ribonucleotide → N1-5-Phospho-alpha-D-ribosyl-5-6-dimethylbenzimidazole + H + Nicotinate  (cytoplasm)
   Genes: cobT [Rv2207]

6. acid phosphatase FMN, EC 3.1.3.102, 3.1.3.2
   FMN + H2O → Phosphate + Riboflavin  (cytoplasm)
   Genes: sapM [Rv3310]

7. riboflavin kinase, EC 2.7.1.26
   ATP + Riboflavin → ADP + FMN + H  (cytoplasm)
   Genes: ribF [Rv2786c]

8. FMN adenylyltransferase, EC 2.7.7.2
   ATP + FMN + H → Flavin-adenine-dinucleotide-oxidized + Diphosphate  (cytoplasm)
   Genes: ribF [Rv2786c]

9. riboflavin synthase, EC 2.5.1.78, 2.5.1.9
   4-1-D-Ribitylamino-5-aminouracil + 3-4-dihydroxy-2-butanone-4-phosphate → 6-7-Dimethyl-8-1-D-ribityl-lumazine + 2 H2O + Phosphate  (cytoplasm)
   Genes: ribC [Rv1412] and ribH [Rv1416]

10. riboflavin synthase, EC 2.5.1.9
   2 6-7-Dimethyl-8-1-D-ribityl-lumazine → 4-1-D-Ribitylamino-5-aminouracil + Riboflavin  (cytoplasm)
   Genes: ribC [Rv1412] and ribH [Rv1416]

Genes: sapM, ribD, ribG, ribF, ribA2, ribA1, cobT, ribC, ribH